cytochrome P450 / NADPH-cytochrome P450 reductase
KEGG ortholog K14338
Symbol: cypD_E, CYP102A, CYP505
EC: 1.14.14.1, 1.6.2.4

[Reactions catalysed]
  Melatonin + [Reduced NADPH---hemoprotein reductase] + Oxygen <=> 6-Hydroxymelatonin + [Oxidized NADPH---hemoprotein reductase] + H2O (R03629)
  [Reduced NADPH---hemoprotein reductase] + Fatty acid + Oxygen <=> alpha-Hydroxy fatty acid + [Oxidized NADPH---hemoprotein reductase] + H2O (R04121)
  Parathion + [Reduced NADPH---hemoprotein reductase] + Oxygen <=> Paraoxon + [Oxidized NADPH---hemoprotein reductase] + Sulfur + H2O (R05259)

[Pathways]
  Fatty acid degradation (map00071)
  Tryptophan metabolism (map00380)
  Aminobenzoate degradation (map00627)
  Microbial metabolism in diverse environments (map01120)

[Functional classification]
  KEGG Orthology (KO) > Brite Hierarchies > Protein families: metabolism > Cytochrome P450
  Enzymes > 1. Oxidoreductases > 1.6  Acting on NADH or NADPH > 1.6.2  With a heme protein as acceptor > 1.6.2.4  NADPH---hemoprotein reductase
  Enzymes > 1. Oxidoreductases > 1.14  Acting on paired donors, with incorporation or reduction of molecular oxygen > 1.14.14  With reduced flavin or flavoprotein as one donor, and incorporation of one atom of oxygen into the other donor > 1.14.14.1  unspecific monooxygenase
  Cytochrome P450 > Cytochrome P450, fungi type > CYP505 family
  Cytochrome P450 > Cytochrome P450, bacteria type > CYP102 family

[Genes in model organisms]
  Bacillus subtilis subsp. subtilis 168: yetO, cypB

[Cross-references]
  COG: COG2124 COG0369
  GO: 0070330 0003958

[References]
  Yamamoto H et al. A 23.4 kb segment at the 69 degrees-70 degrees region of the Bacillus subtilis genome. Microbiology 143 ( Pt 4):1317-20 (1997) PMID:9141694
  Gustafsson MC et al. Expression, purification, and characterization of Bacillus subtilis cytochromes P450 CYP102A2 and CYP102A3: flavocytochrome homologues of P450 BM3 from Bacillus megaterium. Biochemistry 43:5474-87 (2004) doi:10.1021/bi035904m
  Kitazume T et al. Kinetic analysis of hydroxylation of saturated fatty acids by recombinant P450foxy produced by an Escherichia coli expression system. Eur J Biochem 269:2075-82 (2002) PMID:11985584 [CYP505]
